SLN: innate immunity interactions
Curated in InnateDB. Organism: Homo sapiens.

EGR1 interacts with SLN (physical association; SLN dna). chromatin immunoprecipitation assay, prostate cancer cell line, PMID 19032775